Organism: Homo sapiens

Receptors in cell-cell communication lists:
SEMA4B (Semaphorin-4B): listed by Baccin 2019 (via LIANA), OmniPath ligrecextra; most lists have ligand and receptor the other way round

Ligand: DCBLD2
Protein name: Discoidin, CUB and LCCL domain-containing protein 2